Reaction: O2 + 2-Oxoglutarate + Gibberellin A44 diacid <-> H2O + CO2 + Succinate + Gibberellin A19 (SABIO-RK)

Triticum aestivum: With 2-oxoglutarate as one donor, and incorporation of one atom of oxygen into each donor (EC 1.14.11), GA20ox1D (O04705). Source: Function and transcript analysis of gibberellin-biosynthetic enzymes in wheat (PMID 16160850).
  - 2-Oxoglutarate + O2 + Gibberellin A44 diacid => H2O + Gibberellin A19 + CO2 + Succinate; rate law Michaelis-Menten; recombinant; pH 7.5; Vmax 1.333e-06 ± 1.333e-07 M s^-1, Km(Gibberellin A44 diacid) 3.993e-06 ± 2.55e-07 M